MNXR195298: SARS coronavirus main proteinase

Reaction: SGFRK(DNP)-NH2 (MNXM1137571) + ABZ-SAVLQ (MNXM1137574) = ABZ-SAVLQSGFRK(DNP)-NH2 (MNXM1137575) + H2O (WATER)
Not balanced or not checked.
EC numbers: 3.4.22.69 (SARS coronavirus main proteinase)

The same reaction in each source database:
- SABIO-RK 15938: H2O + ABZ-SAVLQSGFRK(DNP)-NH2 = SGFRK(DNP)-NH2 + ABZ-SAVLQ
